Curated chemical-gene interactions, Comparative Toxicogenomics Database
Organism: Rattus norvegicus

The compound results in decreased activity of protein:
- Aldh2 (PMID 11142365)

Compound: prunetin (MeSH C083295)
